4-Fluoromuconolactone (cpd15180) in ModelSEED biochemistry

formula C6H4FO4, charge -1, mass 159.0; SMILES O=C([O-])CC1(F)C=CC(=O)O1; InChIKey JWTRAEIUKUKVDW-UHFFFAOYSA-M

KEGG C16476

Formed in:
- H+ + 3-Fluoro-cis,cis-muconate <=> 4-Fluoromuconolactone (rxn07904, EC 5.5.1.1)
Consumed in:
- H2O + 4-Fluoromuconolactone <=> 2 H+ + F- + Maleylacetate (rxn07909, EC 3.1.1.45)